polynucleotide adenylyltransferase (EC 2.7.7.19): catalytic mechanism

Poly(A) polymerase (PAP) catalyses the addition of a poly-adenosine tail to almost all eukaryotic mRNAs. This poly(A) tail has numerous functions in eukaryotes: it facilitates transport of the mRNA from the nucleus, regulates mRNA stability, and increases the efficiency of translation. Poly(A) tails are added to mRNA by a multiprotein complex that recognises the polyadenylation signal, cleaves the precursor mRNA, and adds the additional nucleotides. The poly(A) polymerase component retains its polymerase activity when isolated from the holoenzyme assembly and will progressively add long stretches of adenosine nucleotides to an RNA primer in vitro. Across eukaryotes, it appears the catalytic part of the enzyme resides in the NTD while regulation occurs in the CTD.
Reference protein: Poly(A) polymerase, PAP1 (P29468) of Saccharomyces cerevisiae (strain ATCC 204508 / S288c) (Baker's yeast)
Reaction: ATP(4-) (CHEBI:30616) + RNA (poly(A)) (CHEBI:8756) => diphosphate(3-) (CHEBI:33019) + RNA (poly(A)) (CHEBI:8756)

Catalytic residues:
- Tyr224 (Tyr224 in PDB 1fa0 chain A, CATH 1.10.1410.10): electrostatic stabiliser, polar interaction
- Asp154 (Asp154 in PDB 1fa0 chain A, CATH 3.30.460.10): metal ligand
- Ser89 (Ser89 in PDB 1fa0 chain A, CATH 3.30.460.10): electrostatic stabiliser, polar interaction
- Asp102 (Asp102 in PDB 1fa0 chain A, CATH 3.30.460.10): metal ligand
- Asp100 (Asp100 in PDB 1fa0 chain A, CATH 3.30.460.10): metal ligand
- Lys215 (Lys215 in PDB 1fa0 chain A, CATH 1.10.1410.10): electrostatic stabiliser, polar interaction

Mechanism proposal 1 (rating 3 of 3): From it's crystal structures, Poly(A) polymerase is thought to use the two-metal-ion mechanism proposed for all nucleic acid polymerases. One magnesium ion contacts the 3' OH of the primer and lowers its pKa, activating it for in-line nucleophilic attack on the alpha phosphate of the incoming ATP. Accumulation of negative charge on the alpha phosphate in the pentacoordinate transition state is stabilised by both magnesium ions. The second magnesium ion additionally functions to stabilise accumulation of negative charge on the pyrophosphate leaving group alongside Lys 215.
Step 1. Mg2+ coordinating to the 3' OH on the ribose sugar lowers the pka of the surrounding area, increasing it's nucleophilicity to attack the alpha phosphate on ATP.
Chemical components: overall reactant used, inferred reaction step, overall product formed, bimolecular nucleophilic substitution
References: Structural and functional insights provided by crystal structures of DNA polymerases and their substrate complexes (PMID:9519297); The mechanism of action of T7 DNA polymerase (PMID:9914251); Structure of Yeast Poly(A) Polymerase Alone and in Complex with 3'-dATP (PMID:10958780); Crystal structure of human poly(A) polymerase gamma reveals a conserved catalytic core for canonical poly(A) polymerases. (PMID:24076191); Mechanism of poly(A) polymerase: structure of the enzyme-MgATP-RNA ternary complex and kinetic analysis. (PMID:17850751)
